RutR regulon
Sinorhizobium meliloti 1021, RegPrecise 3

Biological process: Pyrimidine utilization
Effector: Uracil
Regulator family: TetR
Regulator locus tag: SMc01819
Regulog: RutR - Rhizobiales
Regulator type: Transcription factor
Regulation mode: repressor
Size: 18 genes in 6 operons
Method: comparative genomics reconstruction; positions are relative to the first gene's start codon

Regulated operons:
Operon pytM-pytH-pytN-pytO-pytQ-codA
  Site: ATTCTACCAATCGGTAAAAA at -34 (score 5.5)
  pytM (SMa2361): Predicted pyrimidine ABC transporter, substrate-binding protein
  pytH (SMa2363): Predicted hydrolase
  pytN (SMa2365): Predicted pyrimidine ABC transporter, ATP-binding protein
  pytO (SMa2367): Predicted pyrimidine ABC transporter, permease protein 1
  pytQ (SMa2369): Predicted pyrimidine ABC transporter, permease protein 2
  codA (SMa2371): Cytosine deaminase (EC 3.5.4.1)
Operon pydX-pydA
  Site: ATTTTACCGTTTGATAAAAA at -71 (score 5.8)
  pydX (SMc01814): Pyridine nucleotide-disulphide oxidoreductase associated with reductive pyrimidine catabolism
  pydA (SMc01815): Dihydropyrimidine dehydrogenase [NADP+] (EC 1.3.1.2)
Operon pntD
  Site: TTTTTACCATCCGAAAAAAT at -157 (score 5.4)
  pntD (SMc02884): Predicted nucleoside ABC transporter, substrate-binding protein
Operon pntA-pntB-pntC-cdd-deoD-deoA
  Site: CTTATACCAAATGGTAAAAA at -80 (score 5.3)
  pntA (SMc04127): Predicted nucleoside ABC transporter, ATP-binding protein
  pntB (SMc04126): Predicted nucleoside ABC transporter, permease protein 1
  pntC (SMc04125): Predicted nucleoside ABC transporter, permease protein 2
  cdd (SMc04124): Cytidine deaminase (EC 3.5.4.5)
  deoD (SMc04123): Purine nucleoside phosphorylase (EC 2.4.2.1)
  deoA (SMc04122): Thymidine phosphorylase (EC 2.4.2.4)
Operon rutR
  Site: ATTTGACCGGTTGGTAAACA at -153 (score 5.7)
  rutR (SMc01819): Transcriptional regulator RutR of pyrimidine catabolism, TetR family
Operon pydC-pydB
  Site: TGTTTACCAACCGGTCAAAT at -145 (score 5.5)
  pydC (SMc01820): Beta-ureidopropionase (EC 3.5.1.6)
  pydB (SMc01821): Dihydropyrimidinase (EC 3.5.2.2)
